Organism: Aspergillus nidulans (strain FGSC A4 / ATCC 38163 / CBS 112.46 / NRRL 194 / M139) (Emericella nidulans)

Sub-pathway: sulfite from sulfate
Step 1 of 3: Sulfate adenylyltransferase, gene met3, UniProt Q12555, EC 2.7.7.4
  sulfate + ATP + H(+) = adenosine 5'-phosphosulfate + diphosphate [RHEA:18133]
  Regulation: Allosterically inhibited by 3'-phosphoadenosine 5'-phosphosulfate (PAPS).
  Location: Cytoplasm
  Evidence for the pathway: by sequence model
Step 2 of 3: Adenylyl-sulfate kinase, gene sD, UniProt Q92203, EC 2.7.1.25
  adenosine 5'-phosphosulfate + ATP = 3'-phosphoadenylyl sulfate + ADP + H(+) [RHEA:24152]
Step 3 of 3: Phosphoadenosine phosphosulfate reductase, gene sA, UniProt P56859, EC 1.8.4.8
  [thioredoxin]-disulfide + sulfite + adenosine 3',5'-bisphosphate + 2 H(+) = [thioredoxin]-dithiol + 3'-phosphoadenylyl sulfate [RHEA:11724]
  Function: The NADP dependent reduction of PAPS into sulfite involves thioredoxin which probably plays the role of a thiol carrier.

Pathway: hydrogen sulfide biosynthesis (sulfur metabolism) in Aspergillus nidulans (strain FGSC A4 / ATCC 38163 / CBS 112.46 / NRRL 194 / M139) (Emericella nidulans).
